EC 3.2.1.45, glucosylceramidase (SABIO-RK enzyme)
Other names: D-glucosyl-N-acylsphingosine glucohydrolase; psychosine hydrolase; glucosphingosine glucosylhydrolase; GlcCer-beta-glucosidase; beta-D-glucocerebrosidase; glucosylcerebrosidase; beta-glucosylceramidase; ceramide glucosidase; glucocerebrosidase; glucosylsphingosine beta-glucosidase; glucosylsphingosine beta-D-glucosidase
Class: Hydrolases > Glycosidases > Hydrolysing O-glycosyl compounds

Reactions measured:
- H2O + Glucosylceramide <-> D-Glucose + N-Acylsphingosine
- H2O + p-Nitrophenyl-beta-D-glucoside <-> beta-D-Glucose + p-Nitrophenol
- H2O + 3-beta-D-Glucosido lithocholic acid <-> beta-D-Glucose + 3alpha-Hydroxy-5beta-cholanate
- H2O + 3-beta-D-Glucosido chenodeoxycholic acid <-> beta-D-Glucose + Chenodeoxycholate
- H2O + 4-Methylumbelliferyl-beta-D-glucoside <-> beta-D-Glucose + 4-Methylumbelliferone
- H2O + 4-Methylumbelliferyl-beta-D-galactoside <-> beta-D-Galactose + 4-Methylumbelliferone
- H2O + 2,4-Dinitrophenyl-beta-D-glucopyranoside <-> beta-D-Glucose + 2,4-Dinitrophenol